YGR109W-A (SGD:S000007346)
GO-CAM causal activity model. Organism: Saccharomyces cerevisiae S288C.

Annotated activities:
- YGR109W-A has DNA binding [mutant phenotype: PMID 21917850]
- YGR109W-A acts in retrotransposition [mutant phenotype: PMID 17442718]
- YGR109W-A has zinc ion binding [automatically integrated combinatorial: PMID 30358795]
Other statements:
- YGR109W-A (located in retrotransposon nucleocapsid) [direct assay: PMID 15956549]